NAD/NADP-NADH/NADPH cytosolic interconversion (yeast)

6 reactions in ModelSEED biochemistry, ordered through shared intermediates.

1. ATP:NAD+ 2'-phosphotransferase (rxn00077): ATP + NAD <=> NADP + ADP + H+. EC 2.7.1.23; dG'0 -2.0 +/- 0.0 kcal/mol (openTECR)
2. ATP:NADH 2'-phosphotransferase (rxn00078): ATP + NADH <=> NADPH + ADP + H+. EC 2.7.1.86; dG'0 -2.0 +/- 2.1 kcal/mol (dGPredictor)
3. Acetaldehyde:NADP+ oxidoreductase (rxn00507): H2O + NADP + Acetaldehyde => NADPH + Acetate + 2 H+. EC 1.2.1.3, 1.2.1.4, 1.2.1.5; dG'0 -9.8 +/- 0.4 kcal/mol (eQuilibrator)
4. D-glucose-6-phosphate:NADP+ 1-oxidoreductase (rxn00604): NADP + D-glucose-6-phosphate <=> NADPH + H+ + 6-phospho-D-glucono-1-5-lactone. EC 1.1.1.363, 1.1.1.49; dG'0 -1.0 +/- 1.1 kcal/mol (openTECR)
5. beta-D-Glucose-6-phosphate:NADP+ 1-oxoreductase (rxn01975): NADP + beta-D-Glucose 6-phosphate <=> NADPH + H+ + 6-phospho-D-glucono-1-5-lactone. EC 1.1.1.49; dG'0 -1.0 +/- 1.1 kcal/mol (openTECR)
6. Isocitrate:NADP+ oxidoreductase (decarboxylating) (rxn15022): NADP + D-threo-Isocitric acid <=> NADPH + CO2 + 2-Oxoglutarate. EC 1.1.1.42

Classes: NAD Metabolism; Cofactor, Prosthetic Group, Electron Carrier, and Vitamin Biosynthesis

Contained in: superpathway NAD/NADP-NADH/NADPH interconversion (yeast)